Pathway figure: The rheostat model proposed for Notch signaling network
Paper: Exploring Notch Pathway to Elucidate Phenotypic Plasticity and Intra-tumor Heterogeneity in Gliomas. Saikat Chowdhury, et al. Sci Rep. 2019;9:9488. PMC6602950, F6
Automatic matches of the figure's words to Homo sapiens gene names (unchecked): EP300, JAK2, STAT3, RBPJ

Caption: The rheostat model proposed for Notch signaling network. This model shows the mechanistic regulations of core Notch pathway during the evolutions of different sub-types of normal and tumorigenic cells from adult neural cells.
